Ortholog: TBC1 domain family member 15
KEGG ortholog K20168
Symbol: TBC1D15

Pathways:
* Mitophagy - animal (map04137)

Functional classification:
* KEGG Orthology (KO) > Brite Hierarchies > Protein families: genetic information processing > Membrane trafficking
* Membrane trafficking > Endosome - Lysosome transport > Rab GTPases and associated proteins > Rab associated proteins

Genes in model organisms:
* Homo sapiens (human): TBC1D15
* Mus musculus (house mouse): Tbc1d15
* Drosophila melanogaster (fruit fly): Tbc1d15-17
* Caenorhabditis elegans (nematode): tbc-14
* Saccharomyces cerevisiae (budding yeast): GYP7
* Arabidopsis thaliana (thale cress): AT5G52580
* Rattus norvegicus (rat): Tbc1d15
* Danio rerio (zebrafish): tbc1d15, si:dkey-238d18.4
* Schizosaccharomyces pombe (fission yeast): gyp7
* Oryza sativa japonica (Japanese rice): 4330486

Cross-references:
* GO: 0005096 0017137

References:
* Zhang XM et al. TBC domain family, member 15 is a novel mammalian Rab GTPase-activating protein with substrate preference for Rab7. Biochem Biophys Res Commun 335:154-61 (2005) doi:10.1016/j.bbrc.2005.07.070
